Organism: Arabidopsis thaliana

Ligands in cell-cell communication lists:
LIP1 (Triacylglycerol lipase 1): listed by PlantPhoneDB; from STRING
SEC10: listed by PlantPhoneDB; from STRING; from interactome2.0

Receptor: RAC3